MNXR176217: RXN-11941.c

Reaction: a perthiol + DsrEFH-Complexes (MNXM511633) = DsrEFH-Persulfides (MNXM511634) + Thiols (MNXM683597)
Not balanced or not checked.

The same reaction in each source database:
- ModelSEED rxn22252 (RXN-11941.c): DsrEFH-Complexes + Perthiols = DsrEFH-Persulfides + Thiols
